Ortholog: beta-2-microglobulin
KEGG ortholog K08055
Symbol: B2M

## Pathways
- Antigen processing and presentation (map04612)
- Human cytomegalovirus infection (map05163)
- Human T-cell leukemia virus 1 infection (map05166)
- Herpes simplex virus 1 infection (map05168)
- Epstein-Barr virus infection (map05169)
- Human immunodeficiency virus 1 infection (map05170)

## Diseases
- Familial amyloidosis (H00845)
- MHC class I deficiency (H00984)
- Hypercatabolic hypoproteinemia (H01303)
- Diffuse large B-cell lymphoma, not otherwise specified (H02434)

## Functional classification
- KEGG Orthology (KO) > Brite Hierarchies > Protein families: signaling and cellular processes > Exosome
- Exosome > Exosomal proteins > Exosomal proteins of breast milk

## Genes in model organisms
- Homo sapiens (human): B2M
- Mus musculus (house mouse): B2m
- Rattus norvegicus (rat): B2m
- Danio rerio (zebrafish): b2m, b2ml

## References
- Suggs SV et al. Use of synthetic oligonucleotides as hybridization probes: isolation of cloned cDNA sequences for human beta 2-microglobulin. Proc Natl Acad Sci U S A 78:6613-7 (1981) PMID:6171820
